Sdhc (MGI:MGI:1913302)
GO-CAM causal activity model. Organism: Mus musculus.

Other statements:
- Sdhc (located in mitochondrion (part of brain)) [high throughput direct assay: PMID 14651853]
- Sdhc (located in mitochondrion (part of heart)) [high throughput direct assay: PMID 14651853]
- Sdhc (located in mitochondrion (part of liver)) [high throughput direct assay: PMID 14651853]
- Sdhc (located in mitochondrion (part of metanephros)) [high throughput direct assay: PMID 14651853]
- Sdhc (located in mitochondrion) [high throughput direct assay: PMID 18614015]